MNXR204226: reaction in the MetaNetX namespace

Reaction: CMP (MNXM1103302) + Ganglioside GD3 (d18:1/12:0) (MNXM1371867) = CMP-N-acetyl-beta-neuraminate (MNXM1103953) + Ganglioside GM3 (d18:1/12:0) (MNXM1371873)
Mass and charge balanced.
Compounds:
- CMP (MNXM1103302; chebi:60377), C9H12N3O8P, charge -2, SMILES NC1=NC(=O)N([C@@H]2O[C@H](COP(=O)([O-])[O-])[C@@H](O)[C@H]2O)C=C1
- Ganglioside GD3 (d18:1/12:0) (MNXM1371867; hmdb:HMDB0004911), C64H113N3O29, charge 0, SMILES CCCCCCCCCCCCC/C=C/[C@@H](O)[C@H](CO[C@@H]1O[C@H](CO)[C@@H](O[C@@H]2O[C@H](CO)[C@H](O)[C@H](O[C@]3(C(=O)O)C[C@H](O)[C@@H](NC(C)=O)C([C@H](O)[C@@H](CO)O[C@]4(C(=O)O)C[C@H](O)[C@@H](NC(C)=O)C([C@H](O)[C@H](O)CO)O4)O3)[C@H]2O)[C@H](O)C1O)NC(=O)CCCCCCCCCCC
- CMP-N-acetyl-beta-neuraminate (MNXM1103953; chebi:57812), C20H29N4O16P, charge -2, SMILES CC(=O)N[C@H]1[C@H]([C@H](O)[C@H](O)CO)O[C@](OP(=O)([O-])OC[C@H]2O[C@@H](N3C=CC(N)=NC3=O)[C@H](O)[C@@H]2O)(C(=O)[O-])C[C@@H]1O
- Ganglioside GM3 (d18:1/12:0) (MNXM1371873; hmdb:HMDB0004842), C53H96N2O21, charge 0, SMILES CCCCCCCCCCCCC/C=C/[C@@H](O)[C@H](CO[C@@H]1O[C@H](CO)[C@@H](O[C@@H]2O[C@H](CO)[C@H](O)[C@H](O[C@]3(C(=O)O)C[C@H](O)[C@@H](NC(C)=O)C([C@H](O)[C@H](O)CO)O3)[C@H]2O)[C@H](O)C1O)NC(=O)CCCCCCCCCCC

The same reaction in each source database:
- VMH ANANBGANANT: CMP-N-acetyl-beta-neuraminate(2-) + alpha-N-acetylneuraminosyl-(2->3)-beta-D-galactosyl-(1->4)-beta-D-glucosylceramide(1-) => h + CMP + GD3
- VMH HMR_0841: CMP-N-acetyl-beta-neuraminate(2-) + alpha-N-acetylneuraminosyl-(2->3)-beta-D-galactosyl-(1->4)-beta-D-glucosylceramide(1-) => h + CMP + GD3
- VMH ST8SIA12: CMP-N-acetyl-beta-neuraminate(2-) + alpha-N-acetylneuraminosyl-(2->3)-beta-D-galactosyl-(1->4)-beta-D-glucosylceramide(1-) => h + CMP + GD3
- VMH ST8SIA13e: alpha-N-acetylneuraminosyl-(2->3)-beta-D-galactosyl-(1->4)-beta-D-glucosylceramide(1-) + CMP-N-acetyl-beta-neuraminate(2-) => h + CMP + GD3
